A KEGG ortholog group

Functional classification:
KEGG Orthology (KO) > Brite Hierarchies > Protein families: signaling and cellular processes > Secretion system
KEGG Orthology (KO) > Brite Hierarchies > Protein families: signaling and cellular processes > Bacterial motility proteins
Secretion system > Type II secretion system > Pilin secretion/fimbrial assembly protein
Bacterial motility proteins > Pilus system > Pilus assembly proteins

This ortholog is type IV pilus assembly protein PilX.
KEGG ortholog K02673
Symbol: pilX

Genes in model organisms:
Pseudomonas aeruginosa PAO1: pilX
